Pathway figure: The AtPeps-PEPR Signaling Pathway Activates S-Type Anion Channels in Guard Cell.AtPeps bind to the receptor kinases PEPR1 or PEPR2, which recruit the coreceptor BAK1 and BIK1 to form a receptor complex
Paper: Danger-Associated Peptides Close Stomata by OST1-Independent Activation of Anion Channels in Guard Cells. Xiaojiang Zheng, et al. Plant Cell. 2018 May;30(5):1132-1146. PMC6002199, F9
Candidate Homo sapiens genes, from OCR of the figure and alias matching: BAK1

Caption: The AtPeps-PEPR Signaling Pathway Activates S-Type Anion Channels in Guard Cell.AtPeps bind to the receptor kinases PEPR1 or PEPR2, which recruit the coreceptor BAK1 and BIK1 to form a receptor complex. The interaction between these receptors activates BIK1 by phosphorylation. BIK1 is released from the receptor complex after activation, and it may directly or indirectly activate the S-type anion channels SLAC1 and SLAH3, leading to anion efflux in guard cells. ABA interacts with its receptor PYR/PYL/RCAR to inhibit PP2Cs activity and activate OST1. The flg22 peptide is perceived by the receptor complex consisting of FLS2, BAK1, and BIK1. The flg22-FLS2 pathway merges with the ABA pathway at the point of OST1. OST1 directly phosphorylates and activates SLAC1-mediated anion efflux.
